DRG1 (developmentally regulated GTP binding protein 1)
Signalling relations curated in SPIKE. Organism: Homo sapiens.

- Interacts with: FTSJ1 (Y2H) [PMID 17145710, 17353931]; HLA-B (Y2H) [PMID 17145710, 17353931]; CAPNS1 (IP) [PMID 16169070]; SCLY (Y2H) [PMID 9824680]; MCC (Y2H) [PMID 17145710]; RWDD1 (IP) [PMID 16189514]